rshA (Anti-sigma factor RshA, rshA, UniProt P9WJ69)

Organism: Mycobacterium tuberculosis H37Rv

Regulation:
sigH inhibits (-) rshA
rshA inhibits (-) sigH

Function:
An redox-regulated anti-sigma factor for extracytoplasmic function (ECF) sigma factor SigH. ECF sigma factors are held in an inactive form by a cognate anti-sigma factor. RshA and some peptides derived from it inhibit the sigma factor activity of SigH. Probably releases SigH during oxidative stress.